Signalling family: UNC5 signalling
Organism: Mus musculus
Source: CellChatDB v2

Ligand -> receptor pairs (+ joins subunits):
- Flrt1 -> Unc5a (cell-cell contact; PMID 27091502)
- Flrt2 -> Unc5a (cell-cell contact; PMID 27091502)
- Flrt3 -> Unc5a (cell-cell contact; PMID 27091502)
- Flrt1 -> Unc5b (cell-cell contact; PMID 27091502)
- Flrt2 -> Unc5b (cell-cell contact; PMID 27091502)
- Flrt3 -> Unc5b (cell-cell contact; PMID 27091502)
- Flrt1 -> Unc5c (cell-cell contact; PMID 27091502)
- Flrt2 -> Unc5c (cell-cell contact; PMID 27091502)
- Flrt3 -> Unc5c (cell-cell contact; PMID 27091502)
- Flrt1 -> Unc5d (cell-cell contact; PMID 27091502)
- Flrt2 -> Unc5d (cell-cell contact; PMID 27091502)
- Flrt3 -> Unc5d (cell-cell contact; PMID 27091502)

Ligand-side genes: Flrt1 (Leucine-rich repeat transmembrane protein FLRT1); Flrt2 (Leucine-rich repeat transmembrane protein FLRT2); Flrt3 (Leucine-rich repeat transmembrane protein FLRT3)
Receptor genes: Unc5a (Netrin receptor UNC5A); Unc5b (Netrin receptor UNC5B); Unc5c (Netrin receptor UNC5C); Unc5d (Netrin receptor UNC5D)